MNXR193593: reaction in the MetaNetX namespace

Reaction: D-galactose (MNXM1108176) + a beta-D-galactosyl-(1->3)-N-acetyl-beta-D-glucosaminyl derivative (MNXM730683) = a Galili antigen (MNXM1134385) + H2O (WATER)
Not balanced or not checked.
Compounds:
- D-galactose (MNXM1108176; chebi:4139), C6H12O6, charge 0, SMILES OC[C@H]1OC(O)[C@H](O)[C@@H](O)[C@H]1O
- a beta-D-galactosyl-(1->3)-N-acetyl-beta-D-glucosaminyl derivative (MNXM730683; chebi:133506), C14H24NO11*, charge 0, SMILES [*]O[C@@H]1O[C@H](CO)[C@@H](O)[C@H](O[C@@H]2O[C@H](CO)[C@H](O)[C@H](O)[C@H]2O)[C@H]1NC(C)=O
- a Galili antigen (MNXM1134385; metacycM:Galili-antigens), C20H34NO16*, charge 0, SMILES [*]O[C@@H]1O[C@H](CO)[C@@H](O)[C@H](O[C@@H]2O[C@H](CO)[C@H](O)[C@H](O[C@H]3O[C@H](CO)[C@H](O)[C@H](O)[C@H]3O)[C@H]2O)[C@H]1NC(C)=O
- H2O (WATER; mnx:WATER), H2O, charge 0, SMILES [H]O[H]
EC numbers: 3.2.1.M27

The same reaction in each source database:
- MetaCyc RXN-21995: a Galili antigen + H2O => D-galactopyranose + a type 1 histo-blood group antigen precursor disaccharide
